Possible Homo sapiens genes, matched automatically to the figure's text: FOXG1, CLN3, SWI5, FOXO1, SRF

Caption: . Regulatory pathway of CLB4.
Paper: Virtual Mutagenesis of the Yeast Cyclins Genetic Network Reveals Complex Dynamics of Transcriptional Control Networks. Eliska Vohradska, et al. PLoS One. 2011;6(4):e18827. PMC3081828, F5
Pathway figure: Virtual Mutagenesis of the Yeast Cyclins Genetic Network Reveals Complex Dynamics of Transcriptional Control Networks
